Digalactosyldiacylglycerol (1-(9Z,12Z)-octadecadienoyl,2-(7Z,10Z,13Z)-hexadecatrienoyl, 18:2(9Z,12Z)/16:3(7Z,10Z,13Z)) (cpd30245) in ModelSEED biochemistry

Formed in:
- 4 NADPH + O2 + Oxidizedferredoxin + Digalactosyldiacylglycerol (1-(9Z,12Z)-octadecadienoyl,2-(7Z,10Z)-hexadecadienoyl, 18:2(9Z,12Z)/16:2(7Z,10Z)) <=> 2 H2O + 4 NADP + Reducedferredoxin + Digalactosyldiacylglycerol (1-(9Z,12Z)-octadecadienoyl,2-(7Z,10Z,13Z)-hexadecatrienoyl, 18:2(9Z,12Z)/16:3(7Z,10Z,13Z)) (rxn34917)
- 4 NADPH + O2 + Oxidizedferredoxin + Digalactosyldiacylglycerol (1-(9Z)-octadecenoyl,2-(7Z,10Z,13Z)-hexadecatrienoyl, 18:1(9Z)/16:3(7Z,10Z,13Z)) <=> 2 H2O + 4 NADP + Reducedferredoxin + Digalactosyldiacylglycerol (1-(9Z,12Z)-octadecadienoyl,2-(7Z,10Z,13Z)-hexadecatrienoyl, 18:2(9Z,12Z)/16:3(7Z,10Z,13Z)) (rxn34931)
Consumed in:
- H2O + Digalactosyldiacylglycerol (1-(9Z,12Z)-octadecadienoyl,2-(7Z,10Z,13Z)-hexadecatrienoyl, 18:2(9Z,12Z)/16:3(7Z,10Z,13Z)) <=> Galactose + Monogalactosyldiacylglycerol (1-(9Z,12Z)-octadecadienoyl,2-(7Z,10Z,13Z)-hexadecatrienoyl, 18:2(9Z,12Z)/16:3(7Z,10Z,13Z)) (rxn34908)
- 4 NADPH + O2 + Oxidizedferredoxin + Digalactosyldiacylglycerol (1-(9Z,12Z)-octadecadienoyl,2-(7Z,10Z,13Z)-hexadecatrienoyl, 18:2(9Z,12Z)/16:3(7Z,10Z,13Z)) <=> 2 H2O + 4 NADP + Reducedferredoxin + Digalactosyldiacylglycerol (1-(9Z,12Z,15Z)-octadecatrienoyl,2-(7Z,10Z,13Z)-hexadecatrienoyl, 18:3(9Z,12Z,15Z)/16:3(7Z,10Z,13Z)) (rxn34921)